Kinetic measurements of one enzymatic reaction
Agaricus bisporus: monophenol monooxygenase (EC 1.14.18.1).
  - forward direction; rate law Michaelis-Menten; pH 6.8, 25 °C; Km(Levisoprenaline) 0.0071 ± 0.0003 M, kcat/Km(Levisoprenaline) 4000 ± 300 M^-1 s^-1, kcat 29.4 ± 1.3 s^-1, concentration(unknown compound) 3.8e-09 M, Vmax 1.117e-07 ± 5e-09 M s^-1

Reaction: O2 + 2 Levisoprenaline <-> 2 H2O + 2 1-[1-Hydroxy-2-(propan-2-ylamino)ethyl]-3,4-dioxocyclohexa-1,5-diene (SABIO-RK)